Curated chemical-gene interactions, Comparative Toxicogenomics Database
Organism: Mus musculus

The compound binds to protein:
- Ahr (PMID 11046109)

The compound results in increased activity of protein:
- Ahr (PMID 25654323)

The compound results in increased expression of mRNA:
- Cyp1a1 (PMID 11046109)

Interactions in context:
- AHR protein promotes the reaction [the compound results in increased expression of CYP1A1 mRNA] (PMID 11046109)

Compound: 1,2,3,6,7,8-hexachlorodibenzodioxin (MeSH C046838)
